ME1 (malic enzyme 1, NADP(+)-dependent, cytosolic)
Signalling relations curated in SPIKE. Organism: Homo sapiens.

Interacts with: ATP6V0D1 (IP) [PMID 16713569]